nkx3-2 (ZFIN:ZDB-GENE-030127-1)
GO-CAM causal activity model. Organism: Danio rerio.

Annotated activities:
- nkx3-2 acts causally upstream of or within embryonic viscerocranium morphogenesis [mutant phenotype: PMID 15128673]